# General transcription factors
Organism: Homo sapiens
Source: HGNC, mainclass

Members (6):
1. BRF1, GTF2B, GTF2I, GTF3A, TBP, TCEA1